Tubulin polyglutamylase complex
Organism: Homo sapiens
Complex Portal accession: CPX-2572

Catalyzes the formation of polyglutamate side chains of variable lengths on the gamma-carboxyl group of specific glutamate residues within the C-terminal tail of tubulin.The glutamyl side chain then elongates through the successive addition of glutamate residues to the alpha-carboxyl group of the preceding glutamate. Polyglutamylated microtubules consist of different alpha- and beta-tubulin subunits with varied number of added glutamate residues and regulates the interaction of microtubules with microtubule-associated proteins and molecular motors.

Properties: TTLL1 is not active as a monomer, suggesting a regulatory role for the associated subunits.

Gene Ontology: catalytic complex (GO:1902494); tubulin-glutamic acid ligase activity (GO:0070740); microtubule (GO:0005874)

Components:
TTLL1 (Polyglutamylase complex subunit TTLL1, UniProt O95922)
TPGS2 (Tubulin polyglutamylase complex subunit 2, UniProt Q68CL5)
TPGS1 (Tubulin polyglutamylase complex subunit 1, UniProt Q6ZTW0)
LRRC49 (Leucine-rich repeat-containing protein 49, UniProt Q8IUZ0)
NICN1 (Nicolin-1, UniProt Q9BSH3)

EC: 6.3.2
Rhea reactions: RHEA:60148
Reactome: R-HSA-8955345
Evidence: biological system reconstruction evidence based on inference from background scientific knowledge used in manual assertion (ECO:0005547)
References: PMID 35357568, PMID 34782749, PMID 17499049